A compound

[Properties]
  Formula: C8H12O6
  Exact mass: 204.0634
  Mol weight: 204.1773

The compound described above: 3-O-Ethyl-L-ascorbic acid
KEGG compound C18342
Also called: L-Ascorbic acid ethyl ester

[Cross-references]
  PubChem: 124489016
  ChEBI: 81688
